Formocortal (USAN/INN)
KEGG drug D04244
Also called: Deflamene (TN)

Properties:
- Formula: C29H38ClFO8
- Exact mass: 568.2239
- Mol weight: 569.06

Efficacy:
- Anti-inflammatory (ophthalmic), Glucocorticoid receptor agonist

Targets:
- NR3C1 (GR)

Pathways of the targets:
- Neuroactive ligand-receptor interaction (hsa04080)

Class:
- Anti-inflammatory
- DG01955  Corticosteroid
- DG02068  Glucocorticoid

Classification:
- Anatomical Therapeutic Chemical (ATC) classification > S SENSORY ORGANS > S01 OPHTHALMOLOGICALS > S01B ANTIINFLAMMATORY AGENTS > S01BA Corticosteroids, plain > S01BA12 Formocortal
- Drug groups > Anti-inflammatory > DG01955  Corticosteroid > DG02068  Glucocorticoid
- Target-based classification of drugs > Nuclear receptors > Estrogen like receptors > 3-Ketosteroid receptor > NR3C1 (GR)

Comment:
- ATC code: S01BA12

Cross-references:
- CAS: 2825-60-7
- PubChem: 47206190
- LigandBox: D04244
- J-GLOBAL: J7.916B
